Reaction: 1,2-Diacyl-sn-glycerol(16:0/20:5(5Z,8Z,11Z,14Z,17Z)) (MNXM1091517) + Phosphatidylcholine(16:1(9Z)/22:6(4Z,7Z,10Z,13Z,16Z,19Z)) (MNXM1093746) = 1-16:1(9Z)-2-lysophosphatidylcholine (MNXM1091650) + Triacylglycerol (16:0/20:5(5Z,8Z,11Z,14Z,17Z)/22:6(4Z,7Z,10Z,13Z,16Z,19Z)) (MNXM1094185)
Not balanced or not checked.

The same reaction in each source database:
- BiGG: 1-16:1(9Z)-2-lysophosphatidylcholine + Triacylglycerol (16:0/20:5(5Z,8Z,11Z,14Z,17Z)/22:6(4Z,7Z,10Z,13Z,16Z,19Z)) = 1,2-Diacyl-sn-glycerol(16:0/20:5(5Z,8Z,11Z,14Z,17Z)) + Phosphatidylcholine(16:1(9Z)/22:6(4Z,7Z,10Z,13Z,16Z,19Z))

Names: Phospholipid: diacylglycerol acyltransferase (16:0/20:5(5Z,8Z,11Z,14Z,17Z)/22:6(4Z,7Z,10Z,13Z,16Z,19Z))

Source identifiers: BiGG PLDAGAT_PALM_EPA_DHA_PC_3_c
MetaNetX MNXR161902
